Organism: Mus musculus
Source: CORUM
Cell line: COS cells
Purification: coimmunoprecipitation
Reference: PMID 10508919

Subunits (2):
- Arl6 (ADP-ribosylation factor-like 6): ADP-ribosylation factor-like protein 6
- Sec61b (SEC61 translocon subunit beta): Protein transport protein Sec61 subunit beta

Complex: Arl6-Sec61b complex
Functions: cytosol
